# serine/threonine kinase 33
Class: enzyme
Family: CAMK-unique family
Genes: human STK33; mouse Stk33; rat Stk33

Ligands:
- compound 1 [PMID: 21742770] (inhibitor, inhibition; pIC50 8.1; human; PMID 21742770)